beta-amylase (EC 3.2.1.2): catalytic mechanism

Beta-amylase (alpha-1,4-glucan maltohydrolase; EC 3.2.1.2) catalyses the release of beta-anomeric maltose from the non-reducing ends of starch. It is known to function by multiple attack, several maltose molecules being produced before the maltooligosaccharide chain is released from the active site. Although known to bind a calcium ion, the metal is not involved in catalysis. On the basis of its sequence alignment, beta-amylase has been classified as belonging to the glycoside hydrolase family 14 (GH14). It is an inverting glycoside hydrolase that is distributed throughout higher plants, oomycetes and bacteria. However, on the basis of sequence comparisons, plant and bacterial beta-amylases can be readily distinguished from each other.
Reference protein: Beta-amylase, BMY1 (P10538) of Glycine max (Soybean) (Glycine hispida)
Reaction: alpha-maltotriose (CHEBI:27931) + water (CHEBI:15377) => alpha-D-glucose (CHEBI:17925) + maltose (CHEBI:17306)

Catalytic residues:
- Asp102 (Asp101 in PDB 1bya chain A, CATH 3.20.20.80): electrostatic stabiliser
- Glu187 (Glu186 in PDB 1bya chain A, CATH 3.20.20.80): proton shuttle (general acid/base)
- Glu381 (Glu380 in PDB 1bya chain A, CATH 3.20.20.80): proton shuttle (general acid/base)
- Thr343 (Thr342 in PDB 1bya chain A, CATH 3.20.20.80): electrostatic stabiliser
- Leu384 (Leu383 in PDB 1bya chain A, CATH 3.20.20.80): steric role

Mechanism proposal 1 (rating 3 of 3): Glu383 acts as a general base, whilst Glu186 acts as a general acid. At the first step, the general acid, Glu1186, protonates the leaving oxygen atom of the glycosidic linkage, resulting in the formation of carbonium ion intermediate. At the next stage, the general base, Glu380, abstracts the proton from a nearby water molecule to produce an activated hydroxide ion, which makes a nucleophilic attack on the carbonium ion intermediate to produce beta-maltose.
Step 1. 
References: Structures and mechanisms of glycosyl hydrolases (PMID:8535779); The Roles of Glu186 and Glu380 in the Catalytic Reaction of Soybean β-Amylase (PMID:15178253); doi:10.1111/j.1432-1033.1994.tb18777.x; Identification of glutamic acid 186 affinity-labeled by 2,3-epoxypropyl alpha-D-glucopyranoside in soybean beta-amylase. (PMID:2474529); doi:10.1111/j.1432-1033.1996.0655h.x; Chemical genetics and cereal starch metabolism: structural basis of the non-covalent and covalent inhibition of barley β-amylase (PMID:21085740); Kinetic and Structural Analysis of Enzyme Sliding on a Substrate: Multiple Attack in β-Amylase‡ (PMID:17223700); Identification of active site residues of Fenugreek β-amylase: Chemical modification and in silico approach (PMID:25179433); Unexpected mode of action of sweet potato β-amylase on maltooligomer substrates (PMID:23831155); Structural Analysis of Threonine 342 Mutants of Soybean β-Amylase: Role of a Conformational Change of the Inner Loop in the Catalytic Mechanism†,‡ (PMID:15794648); doi:10.1021/bi00078a006; doi:10.1016/j.molcatb.2012.05.019
